perfluorooctanoic acid (part 9 of 9)
Rattus norvegicus, Comparative Toxicogenomics Database, MeSH C023036

- [Zeranol co-treated with perfluorooctanoic acid] results in decreased expression of TMEM52 mRNA (PMID 35163327)
- [Zeranol co-treated with perfluorooctanoic acid] results in increased expression of TMEM63C mRNA (PMID 35163327)
- [Zeranol co-treated with perfluorooctanoic acid] results in increased expression of TMEM86A mRNA (PMID 35163327)
- [Zeranol co-treated with perfluorooctanoic acid] results in increased expression of TMEM88 mRNA (PMID 35163327)
- [Zeranol co-treated with perfluorooctanoic acid] results in decreased expression of TMOD1 mRNA (PMID 35163327)
- [Zeranol co-treated with perfluorooctanoic acid] results in decreased expression of TMOD4 mRNA (PMID 35163327)
- [Zeranol co-treated with perfluorooctanoic acid] results in increased expression of TMSB15B2 mRNA (PMID 35163327)
- [Zeranol co-treated with perfluorooctanoic acid] results in decreased expression of TMTC2 mRNA (PMID 35163327)
- [Zeranol co-treated with perfluorooctanoic acid] results in decreased expression of TMTC4 mRNA (PMID 35163327)
- [Zeranol co-treated with perfluorooctanoic acid] results in decreased expression of TMX1 mRNA (PMID 35163327)
- [Zeranol co-treated with perfluorooctanoic acid] results in decreased expression of TNC mRNA (PMID 35163327)
- [Zeranol co-treated with perfluorooctanoic acid] results in increased expression of TNFAIP2 mRNA (PMID 35163327)
- [Zeranol co-treated with perfluorooctanoic acid] results in decreased expression of TNFAIP8L3 mRNA (PMID 35163327)
- [Zeranol co-treated with perfluorooctanoic acid] results in decreased expression of TNFRSF11A mRNA (PMID 35163327)
- [Zeranol co-treated with perfluorooctanoic acid] results in increased expression of TNFRSF26 mRNA (PMID 35163327)
- [Zeranol co-treated with perfluorooctanoic acid] results in increased expression of TNFSF13B mRNA (PMID 35163327)
- [Zeranol co-treated with perfluorooctanoic acid] results in decreased expression of TNIK mRNA (PMID 35163327)
- [Zeranol co-treated with perfluorooctanoic acid] results in decreased expression of TNK1 mRNA (PMID 35163327)
- [Zeranol co-treated with perfluorooctanoic acid] results in decreased expression of TNNC2 mRNA (PMID 35163327)
- [Zeranol co-treated with perfluorooctanoic acid] results in decreased expression of TNNI1 mRNA (PMID 35163327)
- [Zeranol co-treated with perfluorooctanoic acid] results in decreased expression of TNNI2 mRNA (PMID 35163327)
- [Zeranol co-treated with perfluorooctanoic acid] results in decreased expression of TNNI3 mRNA (PMID 35163327)
- [Zeranol co-treated with perfluorooctanoic acid] affects the expression of TNNT1 mRNA (PMID 35163327)
- [Zeranol co-treated with perfluorooctanoic acid] results in decreased expression of TNNT3 mRNA (PMID 35163327)
- [Zeranol co-treated with perfluorooctanoic acid] results in increased expression of TNS2 mRNA (PMID 35163327)
- [Zeranol co-treated with perfluorooctanoic acid] results in increased expression of TNS3 mRNA (PMID 35163327)
- [Zeranol co-treated with perfluorooctanoic acid] results in increased expression of TNS4 mRNA (PMID 35163327)
- [Zeranol co-treated with perfluorooctanoic acid] results in increased expression of TP53I13 mRNA (PMID 35163327)
- [Zeranol co-treated with perfluorooctanoic acid] results in increased expression of TP63 mRNA (PMID 35163327)
- [Zeranol co-treated with perfluorooctanoic acid] results in decreased expression of TPBG mRNA (PMID 35163327)
- [Zeranol co-treated with perfluorooctanoic acid] results in decreased expression of TPD52 mRNA (PMID 35163327)
- [Zeranol co-treated with perfluorooctanoic acid] results in increased expression of TPH1 mRNA (PMID 35163327)
- [Zeranol co-treated with perfluorooctanoic acid] results in decreased expression of TPI1 mRNA (PMID 35163327)
- [Zeranol co-treated with perfluorooctanoic acid] results in increased expression of TPI1 mRNA (PMID 35163327)
- [Zeranol co-treated with perfluorooctanoic acid] results in decreased expression of TPM1 mRNA (PMID 35163327)
- [Zeranol co-treated with perfluorooctanoic acid] results in decreased expression of TPM2 mRNA (PMID 35163327)
- [Zeranol co-treated with perfluorooctanoic acid] results in decreased expression of TPPP3 mRNA (PMID 35163327)
- [Zeranol co-treated with perfluorooctanoic acid] results in increased expression of TPRN mRNA (PMID 35163327)
- [Zeranol co-treated with perfluorooctanoic acid] results in increased expression of TRARG1 mRNA (PMID 35163327)
- [Zeranol co-treated with perfluorooctanoic acid] results in decreased expression of TRDN mRNA (PMID 35163327)
- [Zeranol co-treated with perfluorooctanoic acid] results in increased expression of TREM3 mRNA (PMID 35163327)
- [Zeranol co-treated with perfluorooctanoic acid] results in increased expression of TRIB1 mRNA (PMID 35163327)
- [Zeranol co-treated with perfluorooctanoic acid] results in increased expression of TRIB3 mRNA (PMID 35163327)
- [Zeranol co-treated with perfluorooctanoic acid] results in increased expression of TRIM29 mRNA (PMID 35163327)
- [Zeranol co-treated with perfluorooctanoic acid] results in decreased expression of TRIM46 mRNA (PMID 35163327)
- [Zeranol co-treated with perfluorooctanoic acid] results in decreased expression of TRIM54 mRNA (PMID 35163327)
- [Zeranol co-treated with perfluorooctanoic acid] results in decreased expression of TRIM55 mRNA (PMID 35163327)
- [Zeranol co-treated with perfluorooctanoic acid] results in increased expression of TRIM6 mRNA (PMID 35163327)
- [Zeranol co-treated with perfluorooctanoic acid] results in decreased expression of TRIM63 mRNA (PMID 35163327)
- [Zeranol co-treated with perfluorooctanoic acid] results in decreased expression of TRIM72 mRNA (PMID 35163327)
- [Zeranol co-treated with perfluorooctanoic acid] results in decreased expression of TRPS1 mRNA (PMID 35163327)
- [Zeranol co-treated with perfluorooctanoic acid] results in decreased expression of TSC22D3 mRNA (PMID 35163327)
- [Zeranol co-treated with perfluorooctanoic acid] results in increased expression of TSHR mRNA (PMID 35163327)
- [Zeranol co-treated with perfluorooctanoic acid] results in increased expression of TSHZ2 mRNA (PMID 35163327)
- [Zeranol co-treated with perfluorooctanoic acid] results in decreased expression of TSPAN13 mRNA (PMID 35163327)
- [Zeranol co-treated with perfluorooctanoic acid] results in increased expression of TSPAN17 mRNA (PMID 35163327)
- [Zeranol co-treated with perfluorooctanoic acid] results in increased expression of TSPAN4 mRNA (PMID 35163327)
- [Zeranol co-treated with perfluorooctanoic acid] results in decreased expression of TSPAN8 mRNA (PMID 35163327)
- [Zeranol co-treated with perfluorooctanoic acid] results in increased expression of TSPO mRNA (PMID 35163327)
- [Zeranol co-treated with perfluorooctanoic acid] results in decreased expression of TSPOAP1 mRNA (PMID 35163327)
- [Zeranol co-treated with perfluorooctanoic acid] results in increased expression of TSTD3 mRNA (PMID 35163327)
- [Zeranol co-treated with perfluorooctanoic acid] results in decreased expression of TTC12 mRNA (PMID 35163327)
- [Zeranol co-treated with perfluorooctanoic acid] results in decreased expression of TTC21A mRNA (PMID 35163327)
- [Zeranol co-treated with perfluorooctanoic acid] results in decreased expression of TTC22 mRNA (PMID 35163327)
- [Zeranol co-treated with perfluorooctanoic acid] results in decreased expression of TTC39A mRNA (PMID 35163327)
- [Zeranol co-treated with perfluorooctanoic acid] results in increased expression of TTC7B mRNA (PMID 35163327)
- [Zeranol co-treated with perfluorooctanoic acid] results in decreased expression of TTLL10 mRNA (PMID 35163327)
- [Zeranol co-treated with perfluorooctanoic acid] results in increased expression of TTLL10 mRNA (PMID 35163327)
- [Zeranol co-treated with perfluorooctanoic acid] results in decreased expression of TTLL12 mRNA (PMID 35163327)
- [Zeranol co-treated with perfluorooctanoic acid] results in decreased expression of TTLL3 mRNA (PMID 35163327)
- [Zeranol co-treated with perfluorooctanoic acid] results in decreased expression of TUBA4A mRNA (PMID 35163327)
- [Zeranol co-treated with perfluorooctanoic acid] results in decreased expression of TUBA8 mRNA (PMID 35163327)
- [Zeranol co-treated with perfluorooctanoic acid] results in decreased expression of TWF2 mRNA (PMID 35163327)
- [Zeranol co-treated with perfluorooctanoic acid] results in decreased expression of TXLNB mRNA (PMID 35163327)
- [Zeranol co-treated with perfluorooctanoic acid] results in increased expression of UAP1 mRNA (PMID 35163327)
- [Zeranol co-treated with perfluorooctanoic acid] results in decreased expression of UBAC1 mRNA (PMID 35163327)
- [Zeranol co-treated with perfluorooctanoic acid] results in increased expression of UBALD1 mRNA (PMID 35163327)
- [Zeranol co-treated with perfluorooctanoic acid] results in increased expression of UBALD2 mRNA (PMID 35163327)
- [Zeranol co-treated with perfluorooctanoic acid] results in decreased expression of UBE2QL1 mRNA (PMID 35163327)
- [Zeranol co-treated with perfluorooctanoic acid] results in increased expression of UCP2 mRNA (PMID 35163327)
- [Zeranol co-treated with perfluorooctanoic acid] results in decreased expression of UFSP1 mRNA (PMID 35163327)
- [Zeranol co-treated with perfluorooctanoic acid] results in decreased expression of UGT8 mRNA (PMID 35163327)
- [Zeranol co-treated with perfluorooctanoic acid] results in increased expression of UGT8 mRNA (PMID 35163327)
- [Zeranol co-treated with perfluorooctanoic acid] results in decreased expression of UNC45B mRNA (PMID 35163327)
- [Zeranol co-treated with perfluorooctanoic acid] results in decreased expression of UNC5CL mRNA (PMID 35163327)
- [Zeranol co-treated with perfluorooctanoic acid] results in increased expression of UPK1A mRNA (PMID 35163327)
- [Zeranol co-treated with perfluorooctanoic acid] results in decreased expression of UPK1B mRNA (PMID 35163327)
- [Zeranol co-treated with perfluorooctanoic acid] results in increased expression of UPP1 mRNA (PMID 35163327)
- [Zeranol co-treated with perfluorooctanoic acid] affects the expression of UQCC2 mRNA (PMID 35163327)
- [Zeranol co-treated with perfluorooctanoic acid] results in decreased expression of UQCR10 mRNA (PMID 35163327)
- [Zeranol co-treated with perfluorooctanoic acid] results in increased expression of UQCR10 mRNA (PMID 35163327)
- [Zeranol co-treated with perfluorooctanoic acid] results in increased expression of UQCR11 mRNA (PMID 35163327)
- [Zeranol co-treated with perfluorooctanoic acid] results in decreased expression of URAH mRNA (PMID 35163327)
- [Zeranol co-treated with perfluorooctanoic acid] results in decreased expression of USP13 mRNA (PMID 35163327)
- [Zeranol co-treated with perfluorooctanoic acid] results in decreased expression of USP2 mRNA (PMID 35163327)
- [Zeranol co-treated with perfluorooctanoic acid] affects the expression of VAMP5 mRNA (PMID 35163327)
- [Zeranol co-treated with perfluorooctanoic acid] results in decreased expression of VANGL2 mRNA (PMID 35163327)
- [Zeranol co-treated with perfluorooctanoic acid] results in decreased expression of VASH2 mRNA (PMID 35163327)
- [Zeranol co-treated with perfluorooctanoic acid] results in increased expression of VASN mRNA (PMID 35163327)
- [Zeranol co-treated with perfluorooctanoic acid] results in increased expression of VAT1L mRNA (PMID 35163327)
- [Zeranol co-treated with perfluorooctanoic acid] results in decreased expression of VAX2 mRNA (PMID 35163327)
- [Zeranol co-treated with perfluorooctanoic acid] results in increased expression of VCAM1 mRNA (PMID 35163327)
- [Zeranol co-treated with perfluorooctanoic acid] results in decreased expression of VGLL2 mRNA (PMID 35163327)
- [Zeranol co-treated with perfluorooctanoic acid] results in increased expression of VNN1 mRNA (PMID 35163327)
- [Zeranol co-treated with perfluorooctanoic acid] results in decreased expression of VPS37D mRNA (PMID 35163327)
- [Zeranol co-treated with perfluorooctanoic acid] results in decreased expression of VSIG8 mRNA (PMID 35163327)
- [Zeranol co-treated with perfluorooctanoic acid] results in increased expression of VSNL1 mRNA (PMID 35163327)
- [Zeranol co-treated with perfluorooctanoic acid] results in increased expression of VSTM4 mRNA (PMID 35163327)
- [Zeranol co-treated with perfluorooctanoic acid] results in increased expression of VTCN1 mRNA (PMID 35163327)
- [Zeranol co-treated with perfluorooctanoic acid] results in increased expression of VTN mRNA (PMID 35163327)
- [Zeranol co-treated with perfluorooctanoic acid] results in increased expression of VWA1 mRNA (PMID 35163327)
- [Zeranol co-treated with perfluorooctanoic acid] affects the expression of WAP mRNA (PMID 35163327)
- [Zeranol co-treated with perfluorooctanoic acid] results in increased expression of WASF2 mRNA (PMID 35163327)
- [Zeranol co-treated with perfluorooctanoic acid] results in increased expression of WBP1 mRNA (PMID 35163327)
- [Zeranol co-treated with perfluorooctanoic acid] results in increased expression of WBP2 mRNA (PMID 35163327)
- [Zeranol co-treated with perfluorooctanoic acid] results in decreased expression of WFDC1 mRNA (PMID 35163327)
- [Zeranol co-treated with perfluorooctanoic acid] results in decreased expression of WFDC3 mRNA (PMID 35163327)
- [Zeranol co-treated with perfluorooctanoic acid] results in decreased expression of WNK2 mRNA (PMID 35163327)
- [Zeranol co-treated with perfluorooctanoic acid] results in decreased expression of WNK4 mRNA (PMID 35163327)
- [Zeranol co-treated with perfluorooctanoic acid] results in decreased expression of WNT10A mRNA (PMID 35163327)
- [Zeranol co-treated with perfluorooctanoic acid] results in decreased expression of WNT3 mRNA (PMID 35163327)
- [Zeranol co-treated with perfluorooctanoic acid] results in decreased expression of WNT4 mRNA (PMID 35163327)
- [Zeranol co-treated with perfluorooctanoic acid] results in decreased expression of WNT7B mRNA (PMID 35163327)
- [Zeranol co-treated with perfluorooctanoic acid] results in decreased expression of XIRP1 mRNA (PMID 35163327)
- [Zeranol co-treated with perfluorooctanoic acid] results in decreased expression of XIRP2 mRNA (PMID 35163327)
- [Zeranol co-treated with perfluorooctanoic acid] results in decreased expression of XK mRNA (PMID 35163327)
- [Zeranol co-treated with perfluorooctanoic acid] results in decreased expression of YBEY mRNA (PMID 35163327)
- [Zeranol co-treated with perfluorooctanoic acid] results in decreased expression of YIPF4 mRNA (PMID 35163327)
- [Zeranol co-treated with perfluorooctanoic acid] results in decreased expression of YIPF7 mRNA (PMID 35163327)
- [Zeranol co-treated with perfluorooctanoic acid] results in decreased expression of ZBED5 mRNA (PMID 35163327)
- [Zeranol co-treated with perfluorooctanoic acid] results in increased expression of ZBED5 mRNA (PMID 35163327)
- [Zeranol co-treated with perfluorooctanoic acid] results in decreased expression of ZBTB12 mRNA (PMID 35163327)
- [Zeranol co-treated with perfluorooctanoic acid] results in decreased expression of ZBTB26 mRNA (PMID 35163327)
- [Zeranol co-treated with perfluorooctanoic acid] results in decreased expression of ZBTB42 mRNA (PMID 35163327)
- [Zeranol co-treated with perfluorooctanoic acid] results in increased expression of ZBTB43 mRNA (PMID 35163327)
- [Zeranol co-treated with perfluorooctanoic acid] results in increased expression of ZBTB7C mRNA (PMID 35163327)
- [Zeranol co-treated with perfluorooctanoic acid] results in decreased expression of ZFAND5 mRNA (PMID 35163327)
- [Zeranol co-treated with perfluorooctanoic acid] results in decreased expression of ZFP113 mRNA (PMID 35163327)
- [Zeranol co-treated with perfluorooctanoic acid] results in increased expression of ZFP362 mRNA (PMID 35163327)
- [Zeranol co-treated with perfluorooctanoic acid] results in increased expression of ZFP36L1 mRNA (PMID 35163327)
- [Zeranol co-treated with perfluorooctanoic acid] results in decreased expression of ZFP37 mRNA (PMID 35163327)
- [Zeranol co-treated with perfluorooctanoic acid] results in increased expression of ZFP385A mRNA (PMID 35163327)
- [Zeranol co-treated with perfluorooctanoic acid] results in increased expression of ZFP385C mRNA (PMID 35163327)
- [Zeranol co-treated with perfluorooctanoic acid] results in increased expression of ZFP423 mRNA (PMID 35163327)
- [Zeranol co-treated with perfluorooctanoic acid] results in decreased expression of ZFP57 mRNA (PMID 35163327)
- [Zeranol co-treated with perfluorooctanoic acid] results in increased expression of ZFP580 mRNA (PMID 35163327)
- [Zeranol co-treated with perfluorooctanoic acid] results in decreased expression of ZFP605 mRNA (PMID 35163327)
- [Zeranol co-treated with perfluorooctanoic acid] results in increased expression of ZFP608 mRNA (PMID 35163327)
- [Zeranol co-treated with perfluorooctanoic acid] results in decreased expression of ZFP786 mRNA (PMID 35163327)
- [Zeranol co-treated with perfluorooctanoic acid] results in decreased expression of ZFP827 mRNA (PMID 35163327)
- [Zeranol co-treated with perfluorooctanoic acid] results in decreased expression of ZFP951 mRNA (PMID 35163327)
- [Zeranol co-treated with perfluorooctanoic acid] results in increased expression of ZFPM2 mRNA (PMID 35163327)
- [Zeranol co-treated with perfluorooctanoic acid] results in increased expression of ZIM1 mRNA (PMID 35163327)
- [Zeranol co-treated with perfluorooctanoic acid] results in decreased expression of ZKSCAN1 mRNA (PMID 35163327)
- [Zeranol co-treated with perfluorooctanoic acid] results in increased expression of ZMIZ1 mRNA (PMID 35163327)
- [Zeranol co-treated with perfluorooctanoic acid] results in decreased expression of ZNF48 mRNA (PMID 35163327)
- [Zeranol co-treated with perfluorooctanoic acid] results in decreased expression of ZNRD1 mRNA (PMID 35163327)
- [Zeranol co-treated with perfluorooctanoic acid] results in decreased expression of ZSCAN2 mRNA (PMID 35163327)
- [Zeranol co-treated with perfluorooctanoic acid] results in decreased expression of ZSWIM5 mRNA (PMID 35163327)

Effects on cell and tissue processes:
- perfluorooctanoic acid results in increased apoptotic process, in Insulin-Secreting Cells, Cell Line, Tumor (PMID 35563431)
- perfluorooctanoic acid affects ATP metabolic process, in Liver, Mitochondria (PMID 25586001)
- perfluorooctanoic acid affects ATP metabolic process, in Brain, Mitochondria (PMID 25586001)
- [perfluorooctanoic acid affects ATP metabolic process] which results in decreased abundance of Adenosine Triphosphate, in Liver, Mitochondria (PMID 25586001)
- [perfluorooctanoic acid affects ATP metabolic process] which results in decreased abundance of Adenosine Triphosphate, in Brain, Mitochondria (PMID 25586001)
- perfluorooctanoic acid affects calcium ion homeostasis, in Blood, Cell Line, Tumor (PMID 27682001)
- perfluorooctanoic acid results in increased cell death, in Blood, Cell Line, Tumor (PMID 27682001)
- [1,2-bis(2-aminophenoxy)ethane N,N,N',N'-tetraacetic acid acetoxymethyl ester co-treated with perfluorooctanoic acid] results in decreased cell growth, in Cerebellum, Neurons, Cells, Cultured (PMID 30144469)
- 3-(2-carboxypiperazin-4-yl)propyl-1-phosphonic acid analog inhibits the reaction [perfluorooctanoic acid results in decreased cell growth], in Cerebellum, Neurons, Cells, Cultured (PMID 30144469)
- Dizocilpine Maleate promotes the reaction [perfluorooctanoic acid results in decreased cell growth], in Cerebellum, Neurons, Cells, Cultured (PMID 30144469)
- [Egtazic Acid co-treated with perfluorooctanoic acid] results in decreased cell growth, in Cerebellum, Neurons, Cells, Cultured (PMID 30144469)
- Memantine promotes the reaction [perfluorooctanoic acid results in decreased cell growth], in Cerebellum, Neurons, Cells, Cultured (PMID 30144469)
- perfluorooctanoic acid results in decreased cell growth, in Cerebellum, Neurons, Cells, Cultured (PMID 30144469)
- perfluorooctanoic acid results in decreased cell population proliferation, in Pituitary Gland, Cell Line (PMID 23539207)
- perfluorooctanoic acid results in decreased creatine biosynthetic process, in Blood, Serum (PMID 38123106)
- [perfluorooctanoic acid results in decreased creatine biosynthetic process] which results in decreased abundance of Creatine, in Blood, Serum (PMID 38123106)
- perfluorooctanoic acid results in decreased gap junction channel activity, in Liver, Epithelial Cells, Cell Line (PMID 26023933)
- Resveratrol inhibits the reaction [perfluorooctanoic acid results in decreased gap junction channel activity], in Liver, Epithelial Cells, Cell Line (PMID 26023933)
- tricyclodecane-9-yl-xanthogenate inhibits the reaction [perfluorooctanoic acid results in decreased gap junction channel activity], in Liver, Epithelial Cells, Cell Line (PMID 26023933)
- U 0126 inhibits the reaction [perfluorooctanoic acid results in decreased gap junction channel activity], in Liver, Epithelial Cells, Cell Line (PMID 26023933)
- perfluorooctanoic acid results in increased histamine secretion, in Blood, Cell Line, Tumor (PMID 27682001)
- [perfluorooctanoic acid results in increased mast cell degranulation] which results in increased histamine secretion, in Blood, Cell Line, Tumor (PMID 27682001)
- perfluorooctanoic acid results in decreased L-alanine transport, in Cerebellar Cortex, Neurons, Cells, Cultured (PMID 33027616)
- [perfluorooctanoic acid results in decreased L-alanine transport] which results in decreased secretion of Alanine, in Cerebellar Cortex, Neurons, Cells, Cultured (PMID 33027616)
- perfluorooctanoic acid affects lipid oxidation, in Brain, Mitochondria (PMID 25586001)
- [perfluorooctanoic acid affects lipid oxidation] which results in increased abundance of Malondialdehyde, in Brain, Mitochondria (PMID 25586001)
- perfluorooctanoic acid results in increased L-serine transport, in Cerebellar Cortex, Neurons, Cells, Cultured (PMID 33027616)
- [perfluorooctanoic acid results in increased L-serine transport] which results in increased secretion of Serine, in Cerebellar Cortex, Neurons, Cells, Cultured (PMID 33027616)
- [Zeranol co-treated with perfluorooctanoic acid] affects mammary gland development, in Mammary Glands, Animal (PMID 35163327)
- perfluorooctanoic acid results in increased mast cell degranulation, in Blood, Cell Line, Tumor (PMID 27682001)
- [perfluorooctanoic acid results in increased mast cell degranulation] which results in increased secretion of HEXB protein, in Blood, Cell Line, Tumor (PMID 27682001)
- perfluorooctanoic acid results in increased NADH dehydrogenase (ubiquinone) activity, in Liver, Mitochondria (PMID 25586001)
- perfluorooctanoic acid results in increased NADH dehydrogenase (ubiquinone) activity, in Brain, Mitochondria (PMID 25586001)
- perfluorooctanoic acid results in increased negative regulation of androgen biosynthetic process, in Testis, Leydig Cells (PMID 38050817)
- perfluorooctanoic acid results in increased negative regulation of cell population proliferation, in Thyroid Gland, Cell Line (PMID 34246126)
- perfluorooctanoic acid results in increased negative regulation of urea catabolic process, in Blood, Serum (PMID 38123106)
- [perfluorooctanoic acid results in increased negative regulation of urea catabolic process] which results in increased abundance of Urea, in Blood, Serum (PMID 38123106)
- perfluorooctanoic acid results in increased positive regulation of cell death, in Thyroid Gland, Cell Line (PMID 34246126)
- perfluorooctanoic acid results in increased positive regulation of cell population proliferation, in Hepatocytes, Cells, Cultured (PMID 28511854)
- perfluorooctanoic acid results in increased positive regulation of epithelial cell migration, in Liver, Epithelial Cells, Cell Line (PMID 36849026)
- perfluorooctanoic acid results in increased positive regulation of glutamate secretion, in Cerebellar Cortex, Neurons, Cells, Cultured (PMID 33027616)
- perfluorooctanoic acid promotes the reaction [[Glutamic Acid co-treated with Glycine] results in increased positive regulation of neuron death], in Cerebellar Cortex, Neurons, Cells, Cultured (PMID 33027616)
- perfluorooctanoic acid results in increased positive regulation of reactive oxygen species biosynthetic process, in Hepatocytes, Cells, Cultured (PMID 28511854)
- perfluorooctanoic acid results in increased positive regulation of response to oxidative stress, in Liver, Epithelial Cells, Cell Line (PMID 36849026)
- perfluorooctanoic acid results in increased positive regulation of superoxide anion generation, in Hepatocytes, Cells, Cultured (PMID 28511854)
- perfluorooctanoic acid affects reactive oxygen species metabolic process, in Liver, Mitochondria (PMID 25586001)
- perfluorooctanoic acid affects reactive oxygen species metabolic process, in Brain, Mitochondria (PMID 25586001)
- [perfluorooctanoic acid affects reactive oxygen species metabolic process] which results in increased abundance of Reactive Oxygen Species, in Liver, Mitochondria (PMID 25586001)
- [perfluorooctanoic acid affects reactive oxygen species metabolic process] which results in increased abundance of Reactive Oxygen Species, in Brain, Mitochondria (PMID 25586001)
- perfluorooctanoic acid affects regulation of cortisol biosynthetic process, in Liver (PMID 37236338)
- perfluorooctanoic acid affects regulation of cortisol secretion, in Liver (PMID 37236338)
- perfluorooctanoic acid affects regulation of fatty acid metabolic process, in Liver (PMID 37236338)
- perfluorooctanoic acid affects regulation of gluconeogenesis, in Liver (PMID 37236338)
- perfluorooctanoic acid affects regulation of glycogen metabolic process, in Liver (PMID 37236338)
- perfluorooctanoic acid affects regulation of glycolytic process, in Liver (PMID 37236338)
- perfluorooctanoic acid affects regulation of lipid metabolic process, in Liver (PMID 37236338)
- perfluorooctanoic acid affects regulation of mitochondrial membrane potential, in Liver, Mitochondria (PMID 25586001)
- perfluorooctanoic acid affects regulation of mitochondrial membrane potential, in Brain, Mitochondria (PMID 25586001)
- perfluorooctanoic acid affects regulation of steroid hormone biosynthetic process, in Liver (PMID 37236338)
- perfluorooctanoic acid results in increased release of cytochrome c from mitochondria, in Liver, Mitochondria (PMID 25586001)
- perfluorooctanoic acid results in increased release of cytochrome c from mitochondria, in Brain, Mitochondria (PMID 25586001)
- perfluorooctanoic acid results in decreased succinate dehydrogenase (ubiquinone) activity, in Liver, Mitochondria (PMID 25586001)
- perfluorooctanoic acid results in decreased succinate dehydrogenase (ubiquinone) activity, in Brain, Mitochondria (PMID 25586001)
- perfluorooctanoic acid results in increased ubiquinol-cytochrome-c reductase activity, in Liver, Mitochondria (PMID 25586001)
- perfluorooctanoic acid results in increased ubiquinol-cytochrome-c reductase activity, in Brain, Mitochondria (PMID 25586001)
- perfluorooctanoic acid affects urea metabolic process, in Urine (PMID 34958885)
- perfluorooctanoic acid affects urea metabolic process, in Serum (PMID 34958885)
- [perfluorooctanoic acid affects urea metabolic process] which results in decreased abundance of Urea, in Urine (PMID 34958885)
- [perfluorooctanoic acid affects urea metabolic process] which results in increased abundance of Urea, in Serum (PMID 34958885)
